Cadmium Chloride (part 15 of 32)
Homo sapiens, Comparative Toxicogenomics Database, MeSH D019256

- [Cadmium Chloride results in increased abundance of Cadmium] which results in decreased expression of LIPN mRNA (PMID 35301059)
- 2-bromopalmitate inhibits the reaction [[Cadmium Chloride results in increased abundance of Cadmium] which results in increased palmitoylation of LMAN1 protein] (PMID 38195004)
- [Cadmium Chloride results in increased abundance of Cadmium] which results in increased palmitoylation of LMAN1 protein (PMID 38195004)
- [Cadmium Chloride results in increased abundance of Cadmium] which results in decreased expression of LMLN mRNA (PMID 35301059)
- [Cadmium Chloride results in increased abundance of Cadmium] which results in decreased expression of LMX1A mRNA (PMID 35301059)
- [Cadmium Chloride results in increased abundance of Cadmium] which results in decreased expression of LOXL2 mRNA (PMID 29741670)
- [Cadmium Chloride results in increased abundance of Cadmium] which results in decreased expression of LPAR3 mRNA (PMID 35301059)
- [Cadmium Chloride results in increased abundance of Cadmium] which results in decreased expression of LPCAT1 mRNA (PMID 35301059)
- [Cadmium Chloride results in increased abundance of Cadmium] which results in decreased expression of LPCAT2 mRNA (PMID 35301059)
- [Cadmium Chloride results in increased abundance of Cadmium] which results in decreased expression of LPIN1 mRNA (PMID 29741670)
- [Cadmium Chloride results in increased abundance of Cadmium] which results in decreased expression of LPP mRNA (PMID 35301059)
- [Cadmium Chloride results in increased abundance of Cadmium] which results in increased expression of LRIG1 mRNA (PMID 35301059)
- [Cadmium Chloride results in increased abundance of Cadmium] which results in decreased expression of LRP1 mRNA (PMID 29741670)
- [Cadmium Chloride results in increased abundance of Cadmium] which results in increased expression of LRP12 mRNA (PMID 35301059)
- [Cadmium Chloride results in increased abundance of Cadmium] which results in increased expression of LRP6 mRNA (PMID 35301059)
- [Cadmium Chloride results in increased abundance of Cadmium] which results in decreased expression of LRP8 mRNA (PMID 35301059)
- [sodium arsenite co-treated with Cadmium Chloride co-treated with chromic oxide co-treated with chromous chloride co-treated with lead acetate] results in increased expression of LRPAP1 mRNA (PMID 12634122)
- 2-bromopalmitate inhibits the reaction [[Cadmium Chloride results in increased abundance of Cadmium] which results in increased palmitoylation of LRRC15 protein] (PMID 38195004)
- [Cadmium Chloride results in increased abundance of Cadmium] which results in increased palmitoylation of LRRC15 protein (PMID 38195004)
- [Cadmium Chloride results in increased abundance of Cadmium] which results in decreased expression of LRRC32 mRNA (PMID 29741670)
- [Cadmium Chloride results in increased abundance of Cadmium] which results in decreased expression of LRRC37A3 mRNA (PMID 35301059)
- [Cadmium Chloride results in increased abundance of Cadmium] which results in decreased expression of LRRC38 mRNA (PMID 35301059)
- [Cadmium Chloride results in increased abundance of Cadmium] which results in increased expression of LRRC58 mRNA (PMID 35301059)
- 2-bromopalmitate inhibits the reaction [[Cadmium Chloride results in increased abundance of Cadmium] which results in increased palmitoylation of LRRC59 protein] (PMID 38195004)
- [Cadmium Chloride results in increased abundance of Cadmium] which results in increased expression of LRRC59 mRNA (PMID 35301059)
- [Cadmium Chloride results in increased abundance of Cadmium] which results in increased palmitoylation of LRRC59 protein (PMID 38195004)
- [Cadmium Chloride results in increased abundance of Cadmium] which results in decreased expression of LRRC74A mRNA (PMID 35301059)
- [Cadmium Chloride results in increased abundance of Cadmium] which results in decreased expression of LRRC75B mRNA (PMID 35301059)
- [Cadmium Chloride results in increased abundance of Cadmium] which results in increased expression of LRRK2 mRNA (PMID 35301059)
- [Cadmium Chloride results in increased abundance of Cadmium] which results in decreased expression of LRRTM2 mRNA (PMID 35301059)
- [Cadmium Chloride results in increased abundance of Cadmium] which results in decreased expression of LRRTM4 mRNA (PMID 35301059)
- [Cadmium Chloride results in increased abundance of Cadmium] which results in decreased expression of LRSAM1 mRNA (PMID 35301059)
- [Cadmium Chloride results in increased abundance of Cadmium] which results in increased expression of LSM1 mRNA (PMID 35301059)
- [Cadmium Chloride results in increased abundance of Cadmium] which results in decreased expression of LSM12 mRNA (PMID 35301059)
- [Cadmium Chloride results in increased abundance of Cadmium] which results in decreased expression of LTA mRNA (PMID 35301059)
- [Cadmium Chloride results in increased abundance of Cadmium] which results in increased expression of LTAP1 mRNA (PMID 35301059)
- [Cadmium Chloride results in increased abundance of Cadmium] which results in decreased expression of LTBP1 mRNA (PMID 29741670)
- [Cadmium Chloride results in increased abundance of Cadmium] which results in decreased expression of LTBP3 mRNA (PMID 29741670)
- [Cadmium Chloride results in increased abundance of Cadmium] which results in decreased expression of LUC7L3 mRNA (PMID 35301059)
- [Cadmium Chloride results in increased abundance of Cadmium] which results in decreased expression of LY6G6E mRNA (PMID 35301059)
- [Cadmium Chloride results in increased abundance of Cadmium] which results in increased expression of LY6K mRNA (PMID 31738976)
- [Cadmium Chloride results in increased abundance of Cadmium] which results in decreased expression of LY75-CD302 mRNA (PMID 35301059)
- [Cadmium Chloride results in increased abundance of Cadmium] which results in decreased expression of LY86 mRNA (PMID 35301059)
- [Cadmium Chloride results in increased abundance of Cadmium] which results in decreased expression of LYAR mRNA (PMID 35301059)
- [Cadmium Chloride results in increased abundance of Cadmium] which results in decreased expression of LYZ mRNA (PMID 36602393)
- [Cadmium Chloride results in increased abundance of Cadmium] which results in decreased expression of MAB21L3 mRNA (PMID 35301059)
- 2-bromopalmitate inhibits the reaction [[Cadmium Chloride results in increased abundance of Cadmium] which results in increased palmitoylation of MAB21L4 protein] (PMID 38195004)
- [Cadmium Chloride results in increased abundance of Cadmium] which results in increased palmitoylation of MAB21L4 protein (PMID 38195004)
- [Cadmium Chloride results in increased abundance of Cadmium] which results in decreased expression of MAFIP mRNA (PMID 35301059)
- [Cadmium Chloride results in increased abundance of Cadmium] which results in increased expression of MAFK mRNA (PMID 35301059)
- [Cadmium Chloride results in increased abundance of Cadmium] which results in decreased expression of MAG mRNA (PMID 35301059)
- [Cadmium Chloride results in increased abundance of Cadmium] which results in increased expression of MAGEA1 mRNA (PMID 35301059)
- [Cadmium Chloride results in increased abundance of Cadmium] which results in increased expression of MAGED2 mRNA (PMID 35301059)
- [Cadmium Chloride results in increased abundance of Cadmium] which results in decreased expression of MAGEE2 mRNA (PMID 35301059)
- [Cadmium Chloride results in increased abundance of Cadmium] which results in increased expression of MAGT1 mRNA (PMID 35301059)
- [Cadmium Chloride results in increased abundance of Cadmium] which results in decreased expression of MALT1-AS1 mRNA (PMID 35301059)
- [Cadmium Chloride results in increased abundance of Cadmium] which results in decreased expression of MAML1 mRNA (PMID 35301059)
- [Cadmium Chloride results in increased abundance of Cadmium] which results in decreased expression of MAML2 mRNA (PMID 35301059)
- [Cadmium Chloride results in increased abundance of Cadmium] which results in decreased expression of MAMLD1 mRNA (PMID 35301059)
- [Cadmium Chloride results in increased abundance of Cadmium] which results in increased expression of MAN1B1 mRNA (PMID 35301059)
- [Cadmium Chloride results in increased abundance of Cadmium] which results in decreased expression of MAN1B1-DT mRNA (PMID 35301059)
- [Cadmium Chloride results in increased abundance of Cadmium] which results in decreased expression of MAN2A2 mRNA (PMID 35301059)
- [Cadmium Chloride results in increased abundance of Cadmium] which results in increased expression of MANF mRNA (PMID 35301059)
- [Cadmium Chloride results in increased abundance of Cadmium] which results in decreased expression of MANSC1 mRNA (PMID 35301059)
- [Cadmium Chloride results in increased abundance of Cadmium] which results in increased expression of MAOA mRNA (PMID 35301059)
- 2-(5-benzo(1,3)dioxol-5-yl-2-tert-butyl-3H-imidazol-4-yl)-6-methylpyridine hydrochloride inhibits the reaction [[Cadmium Chloride results in increased abundance of Cadmium] which results in increased phosphorylation of MAP1LC3B protein] (PMID 30804470)
- 2-aminoethoxydiphenyl borate inhibits the reaction [Cadmium Chloride results in increased expression of MAP1LC3B protein modified form] (PMID 25639782)
- 3-methyladenine inhibits the reaction [Cadmium Chloride results in increased expression of MAP1LC3B protein modified form] (PMID 25639782)
- 4-(5-benzo(1,3)dioxol-5-yl-4-pyridin-2-yl-1H-imidazol-2-yl)benzamide inhibits the reaction [[Cadmium Chloride results in increased abundance of Cadmium] which results in increased phosphorylation of MAP1LC3B protein] (PMID 30804470)
- Acetylcysteine inhibits the reaction [[Cadmium Chloride results in increased abundance of Cadmium] which results in increased metabolism of MAP1LC3B protein] (PMID 31319114)
- Acetylcysteine promotes the reaction [Cadmium Chloride results in increased expression of MAP1LC3B protein] (PMID 34580807)
- Buthionine Sulfoximine promotes the reaction [Cadmium Chloride results in increased expression of MAP1LC3B protein] (PMID 34580807)
- Cadmium Chloride promotes the reaction [3-methyladenine results in increased expression of MAP1LC3B protein modified form] (PMID 34580807)
- Cadmium Chloride promotes the reaction [Acetylcysteine results in increased expression of MAP1LC3B protein] (PMID 34580807)
- Cadmium Chloride promotes the reaction [Acetylcysteine results in increased expression of MAP1LC3B protein modified form] (PMID 34580807)
- Cadmium Chloride promotes the reaction [Buthionine Sulfoximine results in increased expression of MAP1LC3B protein] (PMID 34580807)
- [Cadmium Chloride results in increased abundance of Cadmium] which results in increased metabolism of MAP1LC3B protein (PMID 31319114)
- [Cadmium Chloride results in increased abundance of Cadmium] which results in increased phosphorylation of MAP1LC3B protein (PMID 30804470)
- chloroquine diphosphate promotes the reaction [Cadmium Chloride results in increased expression of MAP1LC3B protein modified form] (PMID 25639782)
- NUPR1 protein affects the reaction [[Cadmium Chloride results in increased abundance of Cadmium] which results in increased metabolism of MAP1LC3B protein] (PMID 31319114)
- Thapsigargin promotes the reaction [Cadmium Chloride results in increased expression of MAP1LC3B protein modified form] (PMID 25639782)
- [Cadmium Chloride results in increased abundance of Cadmium] which results in increased expression of MAP1S mRNA (PMID 35301059)
- Acetylcysteine inhibits the reaction [Cadmium Chloride results in increased phosphorylation of MAP2K1 protein] (PMID 18703135)
- Acetylcysteine inhibits the reaction [Cadmium Chloride results in increased phosphorylation of MAP2K2 protein] (PMID 18703135)
- Acetylcysteine inhibits the reaction [Cadmium Chloride results in increased phosphorylation of MAP2K3 protein] (PMID 18703135)
- Acetylcysteine inhibits the reaction [Cadmium Chloride results in increased phosphorylation of MAP2K4 protein] (PMID 18703135)
- Acetylcysteine inhibits the reaction [Cadmium Chloride results in increased phosphorylation of MAP2K6 protein] (PMID 18703135)
- [sodium arsenite co-treated with Cadmium Chloride co-treated with chromic oxide co-treated with chromous chloride co-treated with lead acetate] results in decreased expression of MAP2K6 mRNA (PMID 12634122)
- 18alpha-glycyrrhetinic acid inhibits the reaction [Cadmium Chloride results in increased expression of MAP3K5 protein] (PMID 29444456)
- 4-phenylbutyric acid inhibits the reaction [Cadmium Chloride results in increased expression of MAP3K5 protein] (PMID 29444456)
- Acetylcysteine inhibits the reaction [Cadmium Chloride results in increased phosphorylation of MAP3K5 protein] (PMID 18703135)
- AKT activator SC79 inhibits the reaction [Cadmium Chloride results in increased expression of MAP3K5 protein] (PMID 29444456)
- MK 2206 promotes the reaction [Cadmium Chloride results in increased expression of MAP3K5 protein] (PMID 29444456)
- STF 083010 inhibits the reaction [Cadmium Chloride results in increased expression of MAP3K5 protein] (PMID 29444456)
- [Cadmium Chloride results in increased abundance of Cadmium] which results in increased expression of MAP4 mRNA (PMID 35301059)
- [Cadmium Chloride results in increased abundance of Cadmium] which results in decreased expression of MAP4K2 mRNA (PMID 35301059)
- [Cadmium Chloride results in increased abundance of Cadmium] which results in decreased expression of MAP4K3 mRNA (PMID 35301059)
- [Cadmium Chloride results in increased abundance of Cadmium] which results in decreased expression of MAP4K5 mRNA (PMID 35301059)
- 1,2-bis(2-aminophenoxy)ethane N,N,N',N'-tetraacetic acid acetoxymethyl ester inhibits the reaction [Cadmium Chloride results in increased phosphorylation of and results in increased activity of MAPK1 protein] (PMID 21544200)
- 1-(4-(6-bromobenzo(1,3)dioxol-5-yl)-3a,4,5,9b-tetrahydro-3H-cyclopenta(c)quinolin-8-yl)ethanone promotes the reaction [Cadmium Chloride results in increased phosphorylation of and results in increased activity of MAPK1 protein] (PMID 27071941)
- 2-(2-amino-3-methoxyphenyl)-4H-1-benzopyran-4-one inhibits the reaction [[Cadmium Chloride results in increased abundance of Cadmium] which results in increased phosphorylation of MAPK1 protein] (PMID 33818655)
- 2-(2-amino-3-methoxyphenyl)-4H-1-benzopyran-4-one inhibits the reaction [Cadmium Chloride results in increased phosphorylation of and results in increased activity of MAPK1 protein] (PMID 27071941)
- 2-(2-amino-3-methoxyphenyl)-4H-1-benzopyran-4-one inhibits the reaction [Cadmium Chloride results in increased phosphorylation of MAPK1 protein] (PMID 21697648, 25744307, 30682495)
- [2-(2-amino-3-methoxyphenyl)-4H-1-benzopyran-4-one results in decreased activity of [MAPK1 protein co-treated with MAPK3 protein]] which results in decreased susceptibility to Cadmium Chloride (PMID 19327394)
- 2-(4-morpholinyl)-8-phenyl-4H-1-benzopyran-4-one inhibits the reaction [Cadmium Chloride results in increased phosphorylation of and results in increased activity of MAPK1 protein] (PMID 21984483)
- 2-(5-benzo(1,3)dioxol-5-yl-2-tert-butyl-3H-imidazol-4-yl)-6-methylpyridine hydrochloride inhibits the reaction [[Cadmium Chloride results in increased abundance of Cadmium] which results in increased phosphorylation of MAPK1 protein] (PMID 30804470)
- 4-(2-phenyl-5,7-bis(trifluoromethyl)pyrazolo(1,5-a)pyrimidin-3-yl)phenol inhibits the reaction [Cadmium Chloride results in increased phosphorylation of and results in increased activity of MAPK1 protein] (PMID 27071941)
- 4-(5-benzo(1,3)dioxol-5-yl-4-pyridin-2-yl-1H-imidazol-2-yl)benzamide inhibits the reaction [[Cadmium Chloride results in increased abundance of Cadmium] which results in increased phosphorylation of MAPK1 protein] (PMID 30804470)
- 4-(6-bromo-1,3-benzodioxol-5-yl)-3a,4,5,9b-3H-cyclopenta(c)quinoline inhibits the reaction [1-(4-(6-bromobenzo(1,3)dioxol-5-yl)-3a,4,5,9b-tetrahydro-3H-cyclopenta(c)quinolin-8-yl)ethanone promotes the reaction [Cadmium Chloride results in increased phosphorylation of and results in increased activity of MAPK1 protein]] (PMID 27071941)
- 4-(6-bromo-1,3-benzodioxol-5-yl)-3a,4,5,9b-3H-cyclopenta(c)quinoline inhibits the reaction [[Cadmium Chloride results in increased abundance of Cadmium] which results in increased phosphorylation of MAPK1 protein] (PMID 31468104)
- 4-(6-bromo-1,3-benzodioxol-5-yl)-3a,4,5,9b-3H-cyclopenta(c)quinoline inhibits the reaction [Cadmium Chloride results in increased phosphorylation of and results in increased activity of MAPK1 protein] (PMID 27071941)
- 4-(6-bromo-1,3-benzodioxol-5-yl)-3a,4,5,9b-3H-cyclopenta(c)quinoline inhibits the reaction [Cadmium Chloride results in increased phosphorylation of MAPK1 protein] (PMID 25744307)
- Acetylcysteine affects the reaction [[Cadmium Chloride results in increased abundance of Cadmium] which results in increased phosphorylation of MAPK1 protein] (PMID 31860779)
- Acetylcysteine inhibits the reaction [Cadmium Chloride results in decreased expression of and results in increased phosphorylation of MAPK1 protein] (PMID 34580807)
- Acetylcysteine inhibits the reaction [[Cadmium Chloride results in increased abundance of Cadmium] which results in increased phosphorylation of MAPK1 protein] (PMID 34510229)
- Acetylcysteine inhibits the reaction [Cadmium Chloride results in increased phosphorylation of and results in increased activity of MAPK1 protein] (PMID 18703135)
- Acetylcysteine inhibits the reaction [Cadmium Chloride results in increased phosphorylation of MAPK1 protein] (PMID 35122928)
- AG 1879 inhibits the reaction [Cadmium Chloride results in increased phosphorylation of and results in increased activity of MAPK1 protein] (PMID 27071941)
- Buthionine Sulfoximine promotes the reaction [[Cadmium Chloride results in increased abundance of Cadmium] which results in increased phosphorylation of MAPK1 protein] (PMID 31860779)
- Buthionine Sulfoximine promotes the reaction [Cadmium Chloride results in increased phosphorylation of MAPK1 protein] (PMID 34580807)
- Cadmium Chloride promotes the reaction [3-methyladenine results in increased phosphorylation of MAPK1 protein] (PMID 34580807)
- Cadmium Chloride promotes the reaction [Buthionine Sulfoximine results in decreased expression of and results in increased phosphorylation of MAPK1 protein] (PMID 34580807)
- Cadmium Chloride results in decreased expression of and results in increased phosphorylation of MAPK1 protein (PMID 34580807)
- [[Cadmium Chloride results in increased abundance of Cadmium] which co-treated with fenvalerate] results in increased phosphorylation of MAPK1 protein (PMID 28949029)
- [Cadmium Chloride results in increased abundance of Cadmium] which results in increased expression of MAPK1 mRNA (PMID 35301059)
- [Cadmium Chloride results in increased abundance of Cadmium] which results in increased phosphorylation of MAPK1 protein (PMID 30804470, 31468104, 31860779)
- Cadmium Chloride results in increased phosphorylation of and results in increased activity of MAPK1 protein (PMID 14610070, 18703135, 21544200)
- diacetyldichlorofluorescein inhibits the reaction [Cadmium Chloride results in increased phosphorylation of MAPK1 protein] (PMID 16959797)
- diphenyleneiodonium inhibits the reaction [Cadmium Chloride results in increased activity of MAPK1 protein] (PMID 19429262)
- diphenyleneiodonium inhibits the reaction [Cadmium Chloride results in increased phosphorylation of and results in increased activity of MAPK1 protein] (PMID 21984483)
- Egtazic Acid inhibits the reaction [Cadmium Chloride results in increased phosphorylation of and results in increased activity of MAPK1 protein] (PMID 21544200)
- Fulvestrant inhibits the reaction [Cadmium Chloride results in increased phosphorylation of and results in increased activity of MAPK1 protein] (PMID 27071941)
- Fulvestrant inhibits the reaction [Cadmium Chloride results in increased phosphorylation of MAPK1 protein] (PMID 17125913, 19041697, 30682495)
- KT 5823 inhibits the reaction [Cadmium Chloride results in increased phosphorylation of MAPK1 protein] (PMID 35122928)
- MAPK1 promotes the reaction [Cadmium Chloride results in increased expression of MUC8 mRNA] (PMID 26782637)
- RTKI cpd inhibits the reaction [Cadmium Chloride results in increased phosphorylation of and results in increased activity of MAPK1 protein] (PMID 27071941)
- RTKI cpd inhibits the reaction [Cadmium Chloride results in increased phosphorylation of MAPK1 protein] (PMID 25744307, 26385184)
- Sirolimus inhibits the reaction [Cadmium Chloride results in increased phosphorylation of and results in increased activity of MAPK1 protein] (PMID 21984483)
- Sirolimus inhibits the reaction [Cadmium Chloride results in increased phosphorylation of MAPK1 protein] (PMID 26046303)
- [Sirolimus results in increased activity of PPP2CA protein] inhibits the reaction [Cadmium Chloride results in increased phosphorylation of MAPK1 protein] (PMID 26046303)
- Tetradecanoylphorbol Acetate promotes the reaction [Cadmium Chloride results in increased phosphorylation of and results in increased activity of MAPK1 protein] (PMID 14610070)
- tin protoporphyrin IX inhibits the reaction [Cadmium Chloride results in increased phosphorylation of MAPK1 protein] (PMID 35122928)
- TLR4 promotes the reaction [Cadmium Chloride results in increased phosphorylation of MAPK1 protein] (PMID 26782637)
- Trifluoperazine inhibits the reaction [Cadmium Chloride results in increased phosphorylation of and results in increased activity of MAPK1 protein] (PMID 21544200)
- U 0126 inhibits the reaction [Cadmium Chloride promotes the reaction [3-methyladenine results in increased phosphorylation of MAPK1 protein]] (PMID 34580807)
- U 0126 inhibits the reaction [Cadmium Chloride results in decreased expression of and results in increased phosphorylation of MAPK1 protein] (PMID 34580807)
- U 0126 inhibits the reaction [[Cadmium Chloride results in increased abundance of Cadmium] which results in increased phosphorylation of MAPK1 protein] (PMID 31860779)
- U 0126 inhibits the reaction [Cadmium Chloride results in increased phosphorylation of and results in increased activity of MAPK1 protein] (PMID 21984483)
- U 0126 inhibits the reaction [Cadmium Chloride results in increased phosphorylation of MAPK1 protein] (PMID 21219922)
- Cadmium Chloride inhibits the reaction [SB 203580 results in decreased expression of MAPK11 mRNA] (PMID 19757093)
- Cadmium Chloride inhibits the reaction [SB 203580 results in increased expression of MAPK11 protein] (PMID 19757093)
- SB 203580 inhibits the reaction [Cadmium Chloride results in increased expression of MAPK11 protein] (PMID 19757093)
- [SB 203580 co-treated with Cadmium Chloride] results in increased expression of MAPK13 mRNA (PMID 19757093)
- 1,2-bis(2-aminophenoxy)ethane N,N,N',N'-tetraacetic acid acetoxymethyl ester inhibits the reaction [Cadmium Chloride results in increased phosphorylation of and results in increased activity of MAPK14 protein] (PMID 21544200)
- 4-(4-fluorophenyl)-2-(4-hydroxyphenyl)-5-(4-pyridyl)imidazole inhibits the reaction [Cadmium Chloride results in increased phosphorylation of MAPK14 protein] (PMID 31120230)
- Acetylcysteine inhibits the reaction [Cadmium Chloride results in increased phosphorylation of MAPK14 protein] (PMID 18703135)
- [Cadmium Chloride results in increased abundance of Cadmium] which results in increased expression of MAPK14 mRNA (PMID 35301059)
- Cadmium Chloride results in increased phosphorylation of and results in increased activity of MAPK14 protein (PMID 21544200)
- Egtazic Acid inhibits the reaction [Cadmium Chloride results in increased phosphorylation of and results in increased activity of MAPK14 protein] (PMID 21544200)
- MAPK14 promotes the reaction [Cadmium Chloride results in increased expression of MUC8 mRNA] (PMID 26782637)
- salubrinal inhibits the reaction [Cadmium Chloride results in increased phosphorylation of MAPK14 protein] (PMID 21809093)
- SB 203580 inhibits the reaction [Cadmium Chloride results in decreased expression of MAPK14 mRNA] (PMID 19757093)
- TLR4 promotes the reaction [Cadmium Chloride results in increased phosphorylation of MAPK14 protein] (PMID 26782637)
- Trifluoperazine inhibits the reaction [Cadmium Chloride results in increased phosphorylation of and results in increased activity of MAPK14 protein] (PMID 21544200)
- [Cadmium Chloride results in increased abundance of Cadmium] which results in decreased expression of MAPK1IP1L mRNA (PMID 35301059)
- 1,2-bis(2-aminophenoxy)ethane N,N,N',N'-tetraacetic acid acetoxymethyl ester inhibits the reaction [Cadmium Chloride results in increased phosphorylation of and results in increased activity of MAPK3 protein] (PMID 21544200)
- 1-(4-(6-bromobenzo(1,3)dioxol-5-yl)-3a,4,5,9b-tetrahydro-3H-cyclopenta(c)quinolin-8-yl)ethanone promotes the reaction [Cadmium Chloride results in increased phosphorylation of and results in increased activity of MAPK3 protein] (PMID 27071941)
- 2-(2-amino-3-methoxyphenyl)-4H-1-benzopyran-4-one inhibits the reaction [[Cadmium Chloride results in increased abundance of Cadmium] which results in increased phosphorylation of MAPK3 protein] (PMID 33818655)
- 2-(2-amino-3-methoxyphenyl)-4H-1-benzopyran-4-one inhibits the reaction [Cadmium Chloride results in increased phosphorylation of and results in increased activity of MAPK3 protein] (PMID 27071941)
- 2-(2-amino-3-methoxyphenyl)-4H-1-benzopyran-4-one inhibits the reaction [Cadmium Chloride results in increased phosphorylation of MAPK3 protein] (PMID 21697648, 25744307, 30682495)
- 2-(4-morpholinyl)-8-phenyl-4H-1-benzopyran-4-one inhibits the reaction [Cadmium Chloride results in increased phosphorylation of and results in increased activity of MAPK3 protein] (PMID 21984483)
- 2-(5-benzo(1,3)dioxol-5-yl-2-tert-butyl-3H-imidazol-4-yl)-6-methylpyridine hydrochloride inhibits the reaction [[Cadmium Chloride results in increased abundance of Cadmium] which results in increased phosphorylation of MAPK3 protein] (PMID 30804470)
- 4-(2-phenyl-5,7-bis(trifluoromethyl)pyrazolo(1,5-a)pyrimidin-3-yl)phenol inhibits the reaction [Cadmium Chloride results in increased phosphorylation of and results in increased activity of MAPK3 protein] (PMID 27071941)
- 4-(5-benzo(1,3)dioxol-5-yl-4-pyridin-2-yl-1H-imidazol-2-yl)benzamide inhibits the reaction [[Cadmium Chloride results in increased abundance of Cadmium] which results in increased phosphorylation of MAPK3 protein] (PMID 30804470)
- 4-(6-bromo-1,3-benzodioxol-5-yl)-3a,4,5,9b-3H-cyclopenta(c)quinoline inhibits the reaction [1-(4-(6-bromobenzo(1,3)dioxol-5-yl)-3a,4,5,9b-tetrahydro-3H-cyclopenta(c)quinolin-8-yl)ethanone promotes the reaction [Cadmium Chloride results in increased phosphorylation of and results in increased activity of MAPK3 protein]] (PMID 27071941)
- 4-(6-bromo-1,3-benzodioxol-5-yl)-3a,4,5,9b-3H-cyclopenta(c)quinoline inhibits the reaction [[Cadmium Chloride results in increased abundance of Cadmium] which results in increased phosphorylation of MAPK3 protein] (PMID 31468104)
- 4-(6-bromo-1,3-benzodioxol-5-yl)-3a,4,5,9b-3H-cyclopenta(c)quinoline inhibits the reaction [Cadmium Chloride results in increased phosphorylation of and results in increased activity of MAPK3 protein] (PMID 27071941)
- 4-(6-bromo-1,3-benzodioxol-5-yl)-3a,4,5,9b-3H-cyclopenta(c)quinoline inhibits the reaction [Cadmium Chloride results in increased phosphorylation of MAPK3 protein] (PMID 25744307)
- Acetylcysteine affects the reaction [[Cadmium Chloride results in increased abundance of Cadmium] which results in increased phosphorylation of MAPK3 protein] (PMID 31860779)
- Acetylcysteine inhibits the reaction [Cadmium Chloride results in decreased expression of and results in increased phosphorylation of MAPK3 protein] (PMID 34580807)
- Acetylcysteine inhibits the reaction [[Cadmium Chloride results in increased abundance of Cadmium] which results in increased phosphorylation of MAPK3 protein] (PMID 34510229)
- Acetylcysteine inhibits the reaction [Cadmium Chloride results in increased phosphorylation of and results in increased activity of MAPK3 protein] (PMID 18703135)
- Acetylcysteine inhibits the reaction [Cadmium Chloride results in increased phosphorylation of MAPK3 protein] (PMID 35122928)
- AG 1879 inhibits the reaction [Cadmium Chloride results in increased phosphorylation of and results in increased activity of MAPK3 protein] (PMID 27071941)
- Buthionine Sulfoximine promotes the reaction [[Cadmium Chloride results in increased abundance of Cadmium] which results in increased phosphorylation of MAPK3 protein] (PMID 31860779)
- Buthionine Sulfoximine promotes the reaction [Cadmium Chloride results in increased phosphorylation of MAPK3 protein] (PMID 34580807)
- Cadmium Chloride promotes the reaction [3-methyladenine results in increased phosphorylation of MAPK3 protein] (PMID 34580807)
- Cadmium Chloride promotes the reaction [Buthionine Sulfoximine results in decreased expression of and results in increased phosphorylation of MAPK3 protein] (PMID 34580807)
- Cadmium Chloride results in decreased expression of and results in increased phosphorylation of MAPK3 protein (PMID 34580807)
